Pathway: peptidoglycan biosynthesis
Organism: Methylomonas methanica (strain DSM 25384 / MC09)

Class: Cell wall biogenesis

Member: Probable peptidoglycan glycosyltransferase FtsW, gene ftsW (Metme_0260), UniProt F9ZZQ0, EC 2.4.99.28
  [GlcNAc-(1->4)-Mur2Ac(oyl-L-Ala-gamma-D-Glu-L-Lys-D-Ala-D-Ala)](n)-di-trans,octa-cis-undecaprenyl diphosphate + beta-D-GlcNAc-(1->4)-Mur2Ac(oyl-L-Ala-gamma-D-Glu-L-Lys-D-Ala-D-Ala)-di-trans,octa-cis-undecaprenyl diphosphate = [GlcNAc-(1->4)-Mur2Ac(oyl-L-Ala-gamma-D-Glu-L-Lys-D-Ala-D-Ala)](n+1)-di-trans,octa-cis-undecaprenyl diphosphate + di-trans,octa-cis-undecaprenyl diphosphate + H(+) [RHEA:23708]
  Location: Cell inner membrane; Multi-pass membrane protein
  Evidence for the pathway: by sequence model
